# Fe2+
KEGG compound C14818
Also called: Fe(II); Ferrous ion; Iron(2+)

Properties:
Formula: Fe
Exact mass: 55.9349
Mol weight: 55.85

Reactions:
Oxygen + 4 Fe2+ + 4 H+ <=> 4 Fe3+ + 2 H2O (R00078, EC 1.16.3.1)
NAD+ + 2 Fe2+ <=> NADH + H+ + 2 Fe3+ (R00092, EC 1.16.1.7)
Protoporphyrin + Fe2+ <=> Heme + 2 H+ (R00310, EC 4.98.1.1)
Heme + 3 [Reduced NADPH---hemoprotein reductase] + 3 Oxygen <=> Biliverdin + CO + Fe2+ + 3 [Oxidized NADPH---hemoprotein reductase] + 3 H2O (R00311, EC 1.14.14.18)
Siroheme + 2 H+ <=> Fe2+ + Sirohydrochlorin (R02864, EC 4.99.1.4)
Transferrin[Fe(II)]2 <=> Apotransferrin + 2 Fe2+ (R04124)
Ferrocytochrome c + Fe3+ <=> Ferricytochrome c + Fe2+ (R05318, EC 1.16.2.1)
[Protein]-N6-(octanoyl)-L-lysine + [Fe-S] cluster scaffold protein carrying a [4Fe-4S]2+ cluster + 2 S-Adenosyl-L-methionine + 2 Reduced [2Fe-2S] ferredoxin + 8 H+ <=> [Protein]-N6-[(R)-dihydrolipoyl]-L-lysine + [Fe-S] cluster scaffold protein + 2 Hydrogen sulfide + 4 Fe2+ + 2 L-Methionine + 2 5'-Deoxyadenosine + 2 Oxidized [2Fe-2S] ferredoxin (R07767, EC 2.8.1.8)
2 Fe2+ + NADP+ + H+ <=> 2 Fe3+ + NADPH (R09541, EC 1.16.1.9)
Ascorbate + Fe3+ <=> Monodehydroascorbate + Fe2+ (R09739, EC 7.2.1.3)
Heme + 5 Reduced acceptor + 4 Oxygen <=> 5-Oxo-delta-bilirubin + Fe2+ + Formaldehyde + 5 Acceptor + 4 H2O (R10468, EC 1.14.99.48)
Heme + 5 Reduced acceptor + 4 Oxygen <=> 15-Oxo-beta-bilirubin + Fe2+ + Formaldehyde + 5 Acceptor + 4 H2O (R10510, EC 1.14.99.48)
Fe-coproporphyrin III + 2 H+ <=> Coproporphyrin III + Fe2+ (R11329, EC 4.99.1.9)
Heme + 6 Reduced ferredoxin + 3 Oxygen + 6 H+ <=> Biliverdin + Fe2+ + CO + 6 Oxidized ferredoxin + 3 H2O (R11579, EC 1.14.15.20)
2 S-Adenosyl-L-methionine + Heme + 2 Reduced flavodoxin <=> S-Adenosyl-L-homocysteine + L-Methionine + 5'-Deoxyadenosine + Anaerobilin + Fe2+ + 2 Oxidized flavodoxin (R11700, EC 2.1.1.342)
Heme + 3 Reduced acceptor + 3 Oxygen <=> Mycobilin a + Fe2+ + 3 Acceptor + 3 H2O (R11741, EC 1.14.99.57)
Heme + 3 Reduced acceptor + 3 Oxygen <=> Mycobilin b + Fe2+ + 3 Acceptor + 3 H2O (R11742, EC 1.14.99.57)
Heme + 3 Reduced acceptor + 3 Oxygen <=> Biliverdin-IX-delta + CO + Fe2+ + 3 Acceptor + 3 H2O (R11816, EC 1.14.99.58)
Heme + 3 Reduced acceptor + 3 Oxygen <=> Biliverdin-IX-beta + CO + Fe2+ + 3 Acceptor + 3 H2O (R11817, EC 1.14.99.58)
[Lipoyl-carrier protein E2]-N6-octanoyl-L-lysine + [Fe-S] cluster scaffold protein carrying a [4Fe-4S]2+ cluster + 2 S-Adenosyl-L-methionine + 2 Reduced [2Fe-2S] ferredoxin + 8 H+ <=> Enzyme N6-(dihydrolipoyl)lysine + [Fe-S] cluster scaffold protein + 2 Hydrogen sulfide + 4 Fe2+ + 2 L-Methionine + 2 5'-Deoxyadenosine + 2 Oxidized [2Fe-2S] ferredoxin (R12423, EC 2.8.1.8)
[Glycine cleavage system H]-N6-octanoyl-L-lysine + [Fe-S] cluster scaffold protein carrying a [4Fe-4S]2+ cluster + 2 S-Adenosyl-L-methionine + 2 Reduced [2Fe-2S] ferredoxin + 8 H+ <=> Dihydrolipoylprotein + [Fe-S] cluster scaffold protein + 2 Hydrogen sulfide + 4 Fe2+ + 2 L-Methionine + 2 5'-Deoxyadenosine + 2 Oxidized [2Fe-2S] ferredoxin (R12424, EC 2.8.1.8)
4 Fe2+ + Oxygen + 6 H2O <=> 4 Iron(III) oxide-hydroxide + 8 H+ (R13250, EC 1.16.3.2)
2 Fe2+ + Oxygen + 4 H2O <=> 2 Iron(III) oxide-hydroxide + 4 H+ + Hydrogen peroxide (R13251, EC 1.16.3.2)
2 Fe2+ + Hydrogen peroxide + 2 H2O <=> 2 Iron(III) oxide-hydroxide + 4 H+ (R13252, EC 1.16.3.2)

Pathways:
Porphyrin metabolism (map00860)
ABC transporters (map02010)
HIF-1 signaling pathway (map04066)
Hormone signaling (map04081)
Ferroptosis (map04216)
Mineral absorption (map04978)
Alzheimer disease (map05010)

Networks:
Alzheimer disease (nt06460)
Pathways of neurodegeneration (nt06466)
Ferroptosis (nt06525)
Lysosome (nt06551)

Cross-references:
PubChem: 17395816
ChEBI: 29033
PDB-CCD: FE2[PDBj]
J-GLOBAL: J300.941F
